Automatic matches of the figure's words to Homo sapiens gene names (unchecked): NRAS, PTEN, HIF1A, BRCA1, MDM2, RXRA, BAD, CASP9, MYC, CCND1

Caption: The PI3K-AKT axis regulates cell cycle progression, apoptosis, angiogenesis, and glucose transport, with glucose uptake mediated by PI3Kα activation independently of RAS. BBO-10203 selectively and covalently binds to the RBD of the p110α subunit, thereby specifically blocking RAS-dependent pathway activation without affecting glucose metabolism. The diagram illustrates the combination regimens currently under clinical trials involving BBO-10203, including Trastuzumab (anti-HER2 monoclonal antibody), Fulvestrant (estrogen receptor antagonist), Ribociclib (CDK4/6 inhibitor), and Bevacizumab (anti-VEGF antibody) combined with FOLFOX chemotherapy in KRASmutant tumors. (Created by Figdraw). Abbreviations: FOLFOX = folinic acid, fluorouracil & oxaliplatin; GLUT4 = Glucose Transporter Type 4; AS160 = AKT Substrate of 160 kDa; NUR77 = Nuclear receptor NR4A1; RXRα = Retinoid X Receptor alpha; eNOS = Endothelial nitric oxide synthase; RNA Pol II = RNA Polymerase II
Paper: Precise regulation of RAS-Mediated PI3Kα activation: therapeutic potential of BBO-10203 in cancer treatment. Ziyi Fan, et al. Exp Hematol Oncol. 2025;14(NA). PMC12482239, F1
Pathway figure: PI3K-AKT axis regulates cell cycle progression, apoptosis, angiogenesis, and glucose transport, with glucose uptake mediated by PI3KA activation independently of RAS
